Target: TCEANC2
Organism: Homo sapiens
Identifier: Q96MN5
Protein name: Transcription elongation factor A N-terminal and central domain-containing protein 2

Regulation collected from pathway and interaction resources:
FOXP3 (Forkhead box protein P3) regulates transcription of TCEANC2 [HTRIdb; PMID 20554955]

Intercellular roles and location: intracellular